Propofol
Mus musculus, Comparative Toxicogenomics Database, MeSH D015742

Propofol results in decreased expression of mRNA:
- H3c15, Igkv4-57, Mrgpra9, Or4a76, Or5ac16, Snord115, Snord116, Tdh, Tex24, Zfp617 (PMID 21786383)

Propofol results in increased expression of mRNA:
- Igkv8-30, Lce1c, Lrg1, Trav6d-4 (PMID 21786383)
- Gabra4 (PMID 16733821)

Propofol results in increased expression of protein:
- Bax, Bcl2, Cycs, Fas (PMID 21786383)

Propofol results in increased activity of protein:
- Casp3, Casp9 (PMID 21786383)

Propofol results in decreased expression of protein:
- Slc6a3, Th (PMID 32612007)

Interactions in context:
- Propofol inhibits the reaction [Lipopolysaccharides results in increased expression of BNIP3 mRNA] (PMID 21307008)
- Propofol inhibits the reaction [Lipopolysaccharides results in increased expression of BNIP3 protein] (PMID 21307008)
- Propofol inhibits the reaction [Lipopolysaccharides results in increased expression of CXCL1 mRNA] (PMID 21307008)
- Propofol inhibits the reaction [Lipopolysaccharides results in increased expression of CXCL15 mRNA] (PMID 21307008)
- Propofol inhibits the reaction [Lipopolysaccharides results in increased expression of CXCL15 protein] (PMID 21307008)
- GRIN2A protein affects the susceptibility to Propofol (PMID 15731593)
- Propofol inhibits the reaction [Lipopolysaccharides results in increased expression of HIF1A mRNA] (PMID 21307008)
- Propofol inhibits the reaction [Lipopolysaccharides results in increased expression of HIF1A protein] (PMID 21307008)
- Propofol inhibits the reaction [Lipopolysaccharides results in increased expression of IL6 mRNA] (PMID 21307008)
- Propofol inhibits the reaction [Lipopolysaccharides results in increased expression of IL6 protein] (PMID 21307008)
- Propofol inhibits the reaction [lipoteichoic acid results in increased phosphorylation of MAP2K1 protein] (PMID 19573522)
- Propofol inhibits the reaction [lipoteichoic acid results in increased phosphorylation of MAP2K2 protein] (PMID 19573522)
- Propofol inhibits the reaction [lipoteichoic acid results in increased phosphorylation of MAPK1 protein] (PMID 19573522)
- Propofol inhibits the reaction [lipoteichoic acid results in increased phosphorylation of MAPK3 protein] (PMID 19573522)
- Propofol inhibits the reaction [lipoteichoic acid results in increased expression of NOS2 mRNA] (PMID 19573522)
- Propofol inhibits the reaction [lipoteichoic acid results in increased expression of NOS2 protein] (PMID 19573522)
- Propofol inhibits the reaction [lipoteichoic acid results in increased phosphorylation of RAF1 protein] (PMID 19573522)
- Propofol inhibits the reaction [Lipopolysaccharides results in increased expression of TLR4 mRNA] (PMID 19433076)
- Propofol inhibits the reaction [Lipopolysaccharides results in increased expression of TLR4 protein] (PMID 19433076)
- TLR4 protein affects the reaction [Propofol inhibits the reaction [Lipopolysaccharides results in increased expression of TNF protein]] (PMID 19433076)
- Propofol inhibits the reaction [Lipopolysaccharides results in increased expression of TNF mRNA] (PMID 19433076, 21307008)
- Propofol inhibits the reaction [Lipopolysaccharides results in increased expression of TNF protein] (PMID 19433076, 21307008)

Effects on cell and tissue processes:
- [Propofol co-treated with Lipopolysaccharides] results in increased leukocyte migration involved in inflammatory response, in Lung (PMID 35953652)
- Propofol affects righting reflex (PMID 32612007)
